RHEA:15069: chlorophyllide a 3(1)-hydratase

Enzyme classification: EC 4.2.1.165, chlorophyllide a 3(1)-hydratase
Equation: 3-devinyl-3-(1-hydroxyethyl)chlorophyllide a = chlorophyllide a + H2O
Left side:
- 3-devinyl-3-(1-hydroxyethyl)chlorophyllide a [3-(1-hydroxyethyl)chlorophyllide a(2−)]: CHEBI:90792; formula C35H34MgN4O6, charge -2; SMILES CCC1=C(C)C2=[N+]3C1=Cc1c(C)c4c5n1[Mg-2]31n3c(c(C)c(C(C)O)c3=C2)=CC2=[N+]1C(=C5[C-](C(=O)OC)C4=O)[C@@H](CCC(=O)[O-])[C@@H]2C
Right side:
- chlorophyllide a [chlorophyllide a(2−)]: CHEBI:83348; formula C35H32MgN4O5, charge -2; SMILES C=Cc1c(C)c2n3c1=CC1=[N+]4C(=Cc5c(C)c6c7n5[Mg-2]34[N+]3=C(C=2)[C@@H](C)[C@H](CCC(=O)[O-])C3=C7[C-](C(=O)OC)C6=O)C(CC)=C1C
- H2O [water]: CHEBI:15377; formula H2O, charge 0; SMILES O
Reaction SMILES (left to right): CCC1=C(C)C2=[N+]3/C1=C\C1=C(/C)C4=C5C(=C6[C@@H](CCC(=O)[O-])[C@H](C)C7=[N+]6[Mg-2]3(N51)N1/C(=C\7)C(C)=C(C(C)O)/C1=C/2)[C-](C(=O)OC)C4=O>>C=CC1=C(C)/C2=C/C3=[N+]4C(=C5C6=C(C(=O)[C-]5C(=O)OC)/C(C)=C5/C=C7/C(CC)=C(C)C8=[N+]7[Mg-2]4(N65)N2/C1=C\8)[C@@H](CCC(=O)[O-])[C@@H]3C.[H]O[H]
Status: approved, chemically balanced.
Cross-references: MetaCyc RXN-8785; KEGG R09059

Enzymes curated in Swiss-Prot (3 proteins, 3 organisms):
- Chlorobaculum tepidum (strain ATCC 49652 / DSM 12025 / NBRC 103806 / TLS) (Chlorobium tepidum): bchF, Chlorophyllide a 3(1)-hydratase (H2VFK0; physiological direction right-to-left; experimental; PMID:26088139, PMID:26331578)
- Cereibacter sphaeroides (strain ATCC 17023 / DSM 158 / JCM 6121 / CCUG 31486 / LMG 2827 / NBRC 12203 / NCIMB 8253 / ATH 2.4.1.) (Rhodobacter sphaeroides): bchF, Chlorophyllide a 3(1)-hydratase (Q53222; physiological direction right-to-left; by similarity)
- Rhodobacter capsulatus (strain ATCC BAA-309 / NBRC 16581 / SB1003): bchF, Chlorophyllide a 3(1)-hydratase (P26165; physiological direction right-to-left; by similarity)

Literature: PMID:26331578, PMID:1080053, PMID:26088139, PMID:8385667
